ZDB-PUB-170815-11
GO-CAM causal activity model. Organism: Danio rerio.
Gene products: ccl25b, klf6a

Activities:
1. DNA-binding transcription factor activity, RNA polymerase II-specific, enabled by klf6a [direct assay: PMID 28803829]
   input: ccl25b [PMID 28803829]
   occurs in: chromatin [PMID 28803829]
   part of: regulation of transcription by RNA polymerase II (input ccl25b) [PMID 28803829]